glucosinolate biosynthesis from homomethionine

Organism: Arabidopsis thaliana
Source: AraCyc PMN 17

Identifier: PWY-1187
Pathway class: Glucosinolate Biosynthesis
Linked pathways: L-homomethionine -> L-homomethionine biosynthesis
References: PMID 12049923, 11402209, 19483696, 20303821, 12970475, 18458837, 15584955, 15358770

Summary:
Supporting evidence for this pathway in Arabidopsis thaliana col: The expected taxonomic range of the pathway includes Arabidopsis thaliana col, and, enzyme(s) that catalyzes one or more of the key reactions in this pathway were predicted in Arabidopsis thaliana col. Summary from MetaCyc: General Background Glucosinolates are secondary metabolites found in 16 plant families, including agriculturally important crop plants of the Brassicaceae such cabbage, mustard, oilseed rape, and broccoli, as well as the model plant Arabidopsis thaliana, and are responsible for the typical sharp taste and odor of these plants. The glucosinolates are substituted β-thioglucoside N-hydroxysulfates that are formed from any one of eight amino acids, namely, L-alanine, L-valine, L-leucine, L-isoleucine, L-phenylalanine, L-methionine, L-tyrosine and L-tryptophan. Over 115 naturally occurring glucosinolates have been identified. Much of the diversity amongst glucosinolates arises from the addition of different sized alkyl groups to the side chain of the amino acids, principally valine, phenylalanine and methionine [PMID 18458837]. They have been grouped into aliphatic, aromatic, and indolic types, depending on whether they are derived from methionine, phenylalanine and tyrosine, or tryptophan. Indolylmethyl glucosinolates are found mainly in leaves. For a review, see [PMID 12049923]. It should be noted that the anomeric configuration of the glucosinolates is presented in the literature in an inconsistent manner, sometimes as (E)-isomers and sometimes as (Z)-isomers. However, it is now accepted that while the early oxime is in (E)-configuration, the configuration is converted to (Z) by the activity of EC 1.14.14.43, or EC 1.14.14.45, and remains as such. Glucosinolates are stored in the vacuole and come into contact with the enzyme EC 3.2.1.147 (myrosinase) upon breakage of the cell. Myrosinase de-glucosylates the glucosinolates, resulting in formation of nitriles, isothiocyanates and thiocyanates. The precise product that is formed depends on the glucosinolate and whether an epithiospecifier protein is present. The breakdown products give the typical sharp taste and odor to many of the members of brassicaceae that are eaten, such as raddish and mustard. Arabidopsis has been shown to accumulate at least 23 different glucosinolates in both seeds and leaves. About This Pathway Most of our knowledge on glucosinolate metabolism came from studies in Arabidopsis thaliana, which accumulates over 30 different glucosinolates derived from chain-elongated L-methionine (ranging from L-homomethionine to L-hexahomomethionine), L-tryptophan, and L-phenylalanine. The majority of those are the aliphatic glucosinolates derived from chain-elongated methionine. The early part of the biosynthetic pathways leading to the formation of glucosinolates is very similar to that of the pathways involved in cyanogenic glucosides biosynthesis. The pathways begin with an amino acid N-monooxygenase, which is invariably a cytochrome P450 of the CYP79 family. The enzyme catalyzes the multistep conversion of the parent amino acid (or in some cases a chain-elongated form) into the corresponding oxime, the key intermediate of both glucosinolates and cyanogenic glucosides biosynthesis [PMID 11133994, 12464638, 12609033]. In glucosinolate synthesis, the oxime is converted into a glutathione conjugate by the action of different P450 enzymes that belong to the CYP83 family [PMID 11553739, 12970475, 26361733]. Most of the glutathione moiety is cleaved off by peptidases, leaving a thiohydroximate [PMID 19483696], which is subsequently decorated with a sugar [PMID 15584955] and a sulfate group [PMID 15358770], completing the glucosinolate core structure. The side chain is subsequently modified by different tailoring enzymes, resulting in the large variety of different glucosinolates.

Reaction steps:
1. L-homomethionine + 2 dioxygen + 2 reduced [NADPH-hemoprotein reductase] => (E)-4-(methylsulfanyl)butanal oxime + CO2 + 3 H2O + 2 oxidized [NADPH-hemoprotein reductase] (EC 1.14.14.42; RXN-2206)
   enzyme: CYP79F2 homomethionine monooxygenase, encoded by AT1G16400.1
   enzyme: homomethionine N-monooxygenase, encoded by AT1G79370
2. (E)-4-(methylsulfanyl)butanal oxime + dioxygen + a reduced [NADPH-hemoprotein reductase] => 1-(methylsulfanyl)-4-aci-nitrobutane + H2O + an oxidized [NADPH-hemoprotein reductase] (RXN-11414)
   enzyme: CYP83A1 4-methylthiobutanaldoxime monooxygenase, encoded by AT4G13770.1
3. 1-(methylsulfanyl)-4-aci-nitrobutane + glutathione => (Z)-1-(glutathion-S-yl)-N-hydroxy-ω-(methylsulfanyl)butan-1-imine + H2O (RXN-11422; spontaneous)
4. (Z)-1-(glutathion-S-yl)-N-hydroxy-ω-(methylsulfanyl)butan-1-imine + H2O => (Z)-1-(L-cysteinylglycin-S-yl)-N-hydroxy-ω-(methylsulfanyl)butan-1-imine + L-glutamate (EC 3.4.19.16; RXN-11430)
   enzyme: glucosinolate gamma-glutamyl hydrolase, encoded by AT4G30540
5. (Z)-1-(L-cysteinylglycin-S-yl)-N-hydroxy-ω-(methylsulfanyl)butan-1-imine + H2O => (Z)-1-(L-cystein-S-yl)-N-hydroxy-ω-(methylsulfanyl)butan-1-imine + glycine (EC 3.4.13.23; RXN-19589)
   no enzyme is linked to this step in the database
6. (Z)-1-(L-cystein-S-yl)-N-hydroxy-ω-(methylsulfanyl)butan-1-imine + H2O => (Z)-ω-(methylsulfanyl)butyl-thiohydroximate + pyruvate + ammonium (EC 4.4.1.13; RXN-8052)
   enzyme: cysteine-S-conjugate beta-lyase, encoded by AT4G28410, AT2G24850
   enzyme: alkylthiohydroximate C-S lyase, encoded by AT2G20610; evidence: PMID 14871316. Note: Three lines of evidence were shown to indicate SUR1 is a C-S lyase in glucosinolate biosynthesis: 1) in vivo feeding experiment to the SUR1 mutant plant with p-hydroxyphenylacetaldoxime accumulated the expected C-S lyase substrate S-(p-hydroxyphenylacetohydroximoyl)-L-cysteine; 2) the SUR1 mutant accumulates much less of all glucosinolates measured, compared with the wild type plants, including methionine-, tryptophan- and phenylalanine-derived glucosinolates. It indicates that SUR1 is involved in the C-S lyase step for all glucosinolate biosynthesis; 3) the enzyme activity was further confirmed with the recombinant protein in E. coli, with a commonly used C-S lyase substrate djenkolic acid.
7. (Z)-1-(L-cysteinylglycin-S-yl)-N-hydroxy-ω-(methylsulfanyl)butan-1-imine + H2O => (Z)-ω-(methylsulfanyl)butyl-thiohydroximate + L-seryl-glycine (EC 4.4.1; RXN-11438)
   enzyme: enzyme, encoded by AT4G28410, AT2G24850
   enzyme: alkylthiohydroximate C-S lyase, encoded by AT2G20610; evidence: PMID 14871316. Note: Three lines of evidence were shown to indicate SUR1 is a C-S lyase in glucosinolate biosynthesis: 1) in vivo feeding experiment to the SUR1 mutant plant with p-hydroxyphenylacetaldoxime accumulated the expected C-S lyase substrate S-(p-hydroxyphenylacetohydroximoyl)-L-cysteine; 2) the SUR1 mutant accumulates much less of all glucosinolates measured, compared with the wild type plants, including methionine-, tryptophan- and phenylalanine-derived glucosinolates. It indicates that SUR1 is involved in the C-S lyase step for all glucosinolate biosynthesis; 3) the enzyme activity was further confirmed with the recombinant protein in E. coli, with a commonly used C-S lyase substrate djenkolic acid.
   follows step 4
8. UDP-α-D-glucose + (Z)-ω-(methylsulfanyl)butyl-thiohydroximate => H+ + 3-(methylsulfanyl)propyl-desulfoglucosinolate + UDP (EC 2.4.1.195; RXN-2208)
   enzyme: UDP-glucose:thiohydroximate S-glucosyltransferase, encoded by AT1G24100; evidence: PMID 15584955. Note: The recombinant enzyme was in vitro assayed with the commercially available substrate phenylacetothiohydroximate. And the product was confirmed as the expected desulfobenzylglucosinolate. UGT74B1 does not act with IAA, or salicylic acid. The UGT74B1 mutant accumulates less than half of all glucosinolates measured, compared with the wild type plants, including methionine-, tryptophan- and phenylalanine-derived glucosinolates. It indicates that UGT74B1 is involved in the glucosylation step for all glucosinolate biosynthesis.
   follows step 6
9. 3-(methylsulfanyl)propyl-desulfoglucosinolate + 3'-phosphoadenylyl-sulfate => adenosine 3',5'-bisphosphate + H+ + glucoiberverin (EC 2.8.2.38; RXN-2209)
   enzyme: 3-methylthiopropyl-desulfoglucosinolate sulfotransferase, encoded by AtSOT17 (AT1G18590); evidence: PMID 15358770, 16367753, 19077143. Note: Three sulfotransferases have been identified to specifically catalyze the sulfo transferring reaction involved in glucosinolate biosynthesis. Substrate specificity varies among the three genes in the same ecotype (C24) and between ecotypes (C24 versus Col). AtSOT16 (C24) has broad substrate specificities. Tryptophan and phenylalanine-derived desulfoglucosinolates (desulfoGS) are the best substrates. Also accepts methionine-derived desulfoGS of chain length C3, C4, C5, C6, C7 and C8, although at much lower activities. AtSOT17 (C24) has narrow substrate specificities. Does not act upon tryptophan-derived desulfoGS. Phenylalanine-derived benzyldesulfoglucosinolate is the best substrate. Also accepts methionine derived desulfoGS but has a strong preference for longer side chains, C6, C7 and C8. AtSOT18 (C24) also has narrow substrate specificities. Does not act upon tryptophan-derived desulfoGS. Accepts phenylalanine-derived desulfoGS. Also accepts methionine derived desulfoGS but has a strong preference of longer side chains, C6, C7 and C8. AtSOT18 (Col) has broad substrate specificities with trytophan, phenylalanine and methionine-derived desulfoGS. Here the enzyme data of ATSOT17 came from the C24 ecotype.
   enzyme: 3-methylthiopropyl desulfoglucosinolate sulfotransferase, encoded by AtSOT16 (AT1G74100); evidence: PMID 15358770, 16367753, 19077143. Note: Three sulfotransferases have been identified to specifically catalyze the sulfo transferring reaction involved in glucosinolate biosynthesis. Substrate specificity varies among the three genes in the same ecotype (C24) and between ecotypes (C24 versus Col). AtSOT16 (C24) has broad substrate specificities. Tryptophan and phenylalanine-derived desulfoglucosinolates (desulfoGS) are the best substrates. Also accepts methionine-derived desulfoGS of chain length C3, C4, C5, C6, C7 and C8, although at much lower activities. AtSOT17 (C24) has narrow substrate specificities. Does not act upon tryptophan-derived desulfoGS. Phenylalanine-derived benzyldesulfoglucosinolate is the best substrate. Also accepts methionine derived desulfoGS but has a strong preference for longer side chains, C6, C7 and C8. AtSOT18 (C24) also has narrow substrate specificities. Does not act upon tryptophan-derived desulfoGS. Accepts phenylalanine-derived desulfoGS. Also accepts methionine derived desulfoGS but has a strong preference of longer side chains, C6, C7 and C8. AtSOT18 (Col) has broad substrate specificities with trytophan, phenylalanine and methionine-derived desulfoGS. Here, the enzyme data of AtSOT16 came from the C24 ecotype.
   enzyme: 3-methylthiopropyl-desulfoglucosinolate sulfotransferase, encoded by AtSOT18 (AT1G74090); evidence: PMID 15358770, 16367753, 19077143. Note: Three sulfotransferases have been identified to specifically catalyze the sulfo transferring reaction involved in glucosinolate biosynthesis. Substrate specificity varies among the three genes in the same ecotype (C24) and between ecotypes (C24 versus Col). AtSOT16 (C24) has broad substrate specificities. Tryptophan and phenylalanine-derived desulfoglucosinolates (desulfoGS) are the best substrates. Also accepts methionine-derived desulfoGS of chain length C3, C4, C5, C6, C7 and C8, although at much lower activities. AtSOT17 (C24) has narrow substrate specificities. Does not act upon tryptophan-derived desulfoGS. Phenylalanine-derived benzyldesulfoglucosinolate is the best substrate. Also accepts methionine derived desulfoGS but has a strong preference for longer side chains, C6, C7 and C8. AtSOT18 (C24) also has narrow substrate specificities. Does not act upon tryptophan-derived desulfoGS. Accepts phenylalanine-derived desulfoGS. Also accepts methionine derived desulfoGS but has a strong preference of longer side chains, C6, C7 and C8. AtSOT18 (Col) has broad substrate specificities with trytophan, phenylalanine and methionine-derived desulfoGS. Here the enzyme data of AtSOT18 came from the Col ecotype.
10. glucoiberverin + dioxygen + NADPH + H+ => glucoiberin + NADP+ + H2O (EC 1.14.13.237; RXN-2221)
   enzyme: Flavin-containing monooxygenase FMO GS-OX5, encoded by GS-OX5 (AT1G12140); evidence: PMID 18799661
   enzyme: aliphatic glucosinolate S-oxygenase, encoded by AT5G07800, AT1G62600
   enzyme: 3-methylthiopropylglucosinolate S-oxygenase, encoded by GS-OX1 (AT1G65860), GS-OX2 (AT1G62540)
   enzyme: 3-methylthiopropylglucosinolate, encoded by GS-OX3 (AT1G62560)
11. glucoiberin + dioxygen + H2O => 3-hydroxypropyl-glucosinolate + methanesulfonate + H+ (EC 1.14.11; RXN-2223)
   no enzyme is linked to this step in the database
12. 3-hydroxypropyl-glucosinolate + sinapoyl-CoA => 3-sinapoyloxypropylglucosinolate + coenzyme A (RXN-11445)
   no enzyme is linked to this step in the database
13. 3-hydroxypropyl-glucosinolate + benzoyl-CoA => glucomalcommin + coenzyme A (RXN-2224)
   no enzyme is linked to this step in the database
   follows step 11
14. glucoiberin + dioxygen => H+ + sinigrin + methanesulfonate (EC 1.14.11; RXN-2222)
   no enzyme is linked to this step in the database
   follows step 10

Genes (39): CYP79F2, CYP79C1, CYP83A1, AT4G30540, AT4G28410, SUR1, TAT3, UGT74B1, SOT17, SOT16, SOT18, FMO GS-OX5, AT5G07800, FMO GS-OX1, AT1G62600, FMO GS-OX2, FMO GS-OX3, CYP79F1, CYP79C2, UGT74F1, AT1G63390, AT1G12160, AT5G61290, AT1G12130, FMO GS-OX4, AT1G63370, AT1G62620, AOP2, AT1G15540, AT1G52820, AT1G80320, AOP1, AT1G52800, AT1G28030, AT1G52810, AOP3, AT1G52790, GGT4, AT4G28420
